SynGO synapse annotation of Kcnc4
GO-CAM causal activity model. Organism: Rattus norvegicus.
Rationale: Immunostaining in Calyx in wistar Rats. 22/1/2017 Pim: -Fig.5 bargraph: synaptophysin-colocalized Kv signal is regarded as presynaptic localization. The remaining signal (exlcluding the nucleus) is caused by Kv localized to the soma of MNTB cells; for the calyx of held these are considered to represent postsynaptic Kv channels. [see: http://www.nature.com/neuro/journal/v8/n4/images/nn0405-402-F1.gif] -"Intrinsic component ..." element derived from the TM domains of the Kv channel subunit.. Experimental description: MM: Immunocytochemistry. Wistar rats (13-15 d old) were anesthetized with Nembutal and transcardially perfused with a fixative (4% parafor- maldehyde and 0.1% picric acid in 0.1 M sodium phosphate, pH 7.4). After fixation, rats were decapitated, and tissue blocks of the brainstem including the MNTB region were removed for postfixation for 1 d at 4°C
Gene products: Kcnc4

Annotated activities:
1. activity of Kcnc4 [confocal microscopy, immunodetection assay: PMID 14614103]
   occurs in: postsynaptic membrane (part of calyx of Held) [PMID 14614103]
2. activity of Kcnc4 [confocal microscopy, immunodetection assay: PMID 14614103]
   occurs in: postsynaptic membrane (part of glutamatergic synapse (part of brainstem)) [PMID 14614103]